Pathway figure: IL-10 signaling pathways in normal and abnormal conditions
Paper: Interleukin-10: A Pleiotropic Regulator in Pregnancy. Shi-Bin Cheng, et al. Am J Reprod Immunol. ;73(6):487-500. PMC4382460, F2
Text mining of the figure suggests these Homo sapiens genes: TYK2, JAK1, STAT3, CD80
Text mining of the figure suggests these Mus musculus genes: Tyk2, Jak1, Stat3, Cd80

Caption: IL-10 signaling pathways in normal and abnormal conditions. Binding of IL-10 to its specific receptor complex (IL-10R1 and IL-10R2) leads to activation of several signaling pathways, including well-established Jak/STAT pathway, PI3K/Akt- and P38/MAPK-mediated pathways, as well as CO-mediated pathway. Through its signal transduction, IL-10 plays a role in anti-inflammation, vascular protection and inhibition of ER stress and autophagy.
